Organism: Arabidopsis thaliana
Source: GreenCells
Tissue: leaf

Markers from single-cell data (lncRNA) (3):
- STRG.4804
- ATHA_LNC000653
- AT2G26355 (ncRNA)

Cell type: Vascular tissue, leaf
